One subsystem of Curated model of A. baumannii AYE (BioModels MODEL2406250007), a genome-scale metabolic model of Acinetobacter baumannii AYE: 1 reaction.

1. D-fructose transport via PEP:Pyr PTS
   D-Fructose [extracellular space] + Phosphoenolpyruvate [cytosol] => D-Fructose 1-phosphate [cytosol] + Pyruvate [cytosol]

Subsystem: FRU transport